pentachlorophenol degradation

Organisms with evidence: Sphingobium chlorophenolicum, Pseudomonas sp. P51, Sphingobium indicum, Cupriavidus pinatubonensis JMP134, Pseudomonas knackmussii, Rhodococcus opacus, Paraburkholderia phenoliruptrix, Corynebacterium glutamicum ATCC 13032, Rhizobium sp. MTP-10005, Rhodococcus jostii RHA1, Hydrogenophaga intermedia
Source: MetaCyc
The source copy stores no step order; order and directions below are inferred from shared metabolites.

Steps:
1. pentachlorophenol + oxygen + NADPH + H+ => 2,3,5,6-tetrachloro-1,4-benzoquinone + chloride + NADP+ + H2O (EC 1.14.13.50; PCP4MONO-RXN)
   enzyme: pentachlorophenol hydroxylase [Sphingobium chlorophenolicum], encoded by pcpB (P42535); cofactors: FAD
2. 2,3,5,6-tetrachloro-1,4-benzoquinone + NADH => 2,3,5,6-tetrachlorohydroquinone + NAD+ + H+ (EC 1.1.1.404; RXN-18404)
   enzyme: tetrachlorobenzoquinone reductase [Sphingobium chlorophenolicum], encoded by pcpD (A0A081RAW0); cofactors: FMN, a [2Fe-2S] iron-sulfur cluster; inhibited by pentachlorophenol
3. 2,3,5,6-tetrachlorohydroquinone + glutathione + H+ => 2,3,5-trichloro-6-(glutathion-S-yl)-hydroquinone + chloride (EC 2.5.1.18; RXN-18405)
   enzyme: tetrachlorohydroquinone reductive dehalogenase [Sphingobium chlorophenolicum], encoded by pcpC (Q03520)
4. 2,3,5-trichloro-6-(glutathion-S-yl)-hydroquinone + glutathione => 2,3,6-trichlorohydroquinone + glutathione disulfide + H+ (EC 1.8.5.7; RXN-18406)
   enzyme: 2,3,5-trichloro-6-S-glutathionylhydroquinone reductase, gene not recorded (protein glutathionyl-hydroquinone reductase monomer)
   enzyme: 2,3,5-trichloro-6-S-glutathionylhydroquinone reductase [Sphingobium chlorophenolicum], encoded by pcpF
5. 2,3,6-trichlorohydroquinone + glutathione => 2,6-dichloro-3-(glutathion-S-yl)-hydroquinone + chloride (EC 2.5.1.18; RXN-18407)
   enzyme: tetrachlorohydroquinone reductive dehalogenase [Sphingobium chlorophenolicum], encoded by pcpC (Q03520)
6. 2,6-dichloro-3-(glutathion-S-yl)-hydroquinone + glutathione => H+ + 2,6-dichlorohydroquinone + glutathione disulfide (EC 1.8.5.7; RXN-18403)
   enzyme: 2,6-dichloro-3-S-glutathionylhydroquinone reductase, gene not recorded (protein glutathionyl-hydroquinone reductase monomer)
   enzyme: 2,6-dichloro-3-S-glutathionylhydroquinone reductase [Sphingobium chlorophenolicum], encoded by pcpF
7. 2,6-dichlorohydroquinone + oxygen + H2O => 2 H+ + 2-chloromaleylacetate + chloride (26DICHDIOX-RXN)
   enzyme: 2,6-dichlorohydroquinone dioxygenase [Sphingobium chlorophenolicum], encoded by pcpA (Q9ZBB0); cofactors: Fe2+; located in periplasm (sensu Gram-negative Bacteria)
8. 2-chloromaleylacetate + NAD(P)H + H+ => 5-chloro-3-oxoadipate + NAD(P)+ (EC 1.3.1.32; CHLOROMALERED-RXN)
   enzyme: 2-chloromaleylacetate reductase [Pseudomonas sp. P51], encoded by tcbF (P27101)
   enzyme: 2-chloromaleylacetate reductase [Sphingobium japonicum], encoded by linF (SJA_C2-04820)
   enzyme: 2-chloromaleylacetate reductase [Sphingobium chlorophenolicum], encoded by pcpE (Q8KN40)
   enzyme: 2-chloromaleylacetate reductase [Ralstonia eutropha], encoded by tcpD (Q471H8)
   enzyme: 2-chloromaleylacetate reductase, encoded by clcE
   enzyme: chloromaleylacetate reductase [Pseudomonas knackmussii], encoded by clcE (O30847)
   enzyme: 2-chloromaleylacetate reductase [Rhodococcus opacus], encoded by macA (O84992)
   enzyme: chloromaleylacetate reductase [Ralstonia eutropha], encoded by tfdFI (Reut_D6463)
9. 5-chloro-3-oxoadipate => 2-maleylacetate + chloride + H+ (RXN-18362; spontaneous)
10. 2-maleylacetate + NAD(P)H + H+ => 3-oxoadipate + NAD(P)+ (EC 1.3.1.32; MALEYLACETATE-REDUCTASE-RXN)
   enzyme: maleylacetate reductase, encoded by pnpE (C1I208)
   enzyme: maleylacetate reductase [Burkholderia phenoliruptrix], encoded by tftE (Q45072)
   enzyme: 2-maleylacetate reductase [Ralstonia eutropha], encoded by tcpD (Q471H8)
   enzyme: maleylacetate reductase [Sphingobium japonicum], encoded by linF (SJA_C2-04820)
   enzyme: 2-maleylacetate reductase, encoded by clcE
   enzyme: maleylacetate reductase [Pseudomonas knackmussii], encoded by clcE (O30847)
   enzyme: maleylacetate reductase [Ralstonia eutropha], encoded by tfdFI (Reut_D6463)
   enzyme: maleylacetate reductase [Corynebacterium glutamicum], encoded by Cgl1159 (Q8NR93), Cgl3057 (Q8NL91)
   enzyme: maleylacetate reductase [Rhizobium sp. MTP-10005], encoded by graC (A1IIX4)
   enzyme: maleylacetate reductase [Rhodococcus jostii], encoded by tsdD (Q0SFL7)
   enzyme: maleylacetate reductase [Rhodococcus opacus], encoded by macA (O84992)
   enzyme: 2-maleylacetate reductase [Pseudomonas sp. P51], encoded by tcbF (P27101)
   enzyme: maleylacetate reductase [Sphingobium chlorophenolicum], encoded by pcpE (Q8KN40)
   enzyme: 2-maleylacetate reductase [Hydrogenophaga intermedia], encoded by MAR

Genes (19): pcpB, pcpD, pcpC, pcpF, pcpA, tcbF, linF, pcpE, tcpD, clcE, macA, tfdFI, pnpE, tftE, Cgl1159, graC, tsdD, Cgl3057, MAR

Identifier: PCPDEG-PWY
Pathway class: Chlorinated Compound Degradation
Expected taxonomic range: Bacteria
Key reactions: pentachlorophenol hydroxylase
